C2b-C2y:*-O2x:C1c+C2b-C1y+C2b; O2a-O2x:O1a+*-*+C2y:C1c-C1y
KEGG reaction class RC02105 (atom-type changes at the reaction centre, the different atoms and the matched atoms)

Substrate-product pairs
- (9Z,15Z)-(13S)-12,13-Epoxyoctadeca-9,11,15-trienoic acid / 13(S)-HPOT
- 9(S)-HPOT / 9,10-EOT

Reactions
- 13(S)-HPOT <=> (9Z,15Z)-(13S)-12,13-Epoxyoctadeca-9,11,15-trienoic acid + H2O (R07863)
- 9(S)-HPOT <=> 9,10-EOT + H2O (R07865)

Pathways
- alpha-Linolenic acid metabolism (rn00592)
- Metabolic pathways (rn01100)
- Biosynthesis of secondary metabolites (rn01110)

Orthologs
- hydroperoxide dehydratase [EC:4.2.1.92] (K01723)
